LHP1 (SGD:S000002209)
GO-CAM causal activity model. Organism: Saccharomyces cerevisiae S288C.

Annotated activities:
- LHP1 has RNA binding [PMID 7799435]
- LHP1 acts in tRNA processing [PMID 9150139]
- LHP1 has tRNA binding [PMID 19749380]
Other statements:
- LHP1 (located in nucleolus) [PMID 11720288]
- LHP1 (located in nucleoplasm) [PMID 11720288]
- LHP1 (located in nucleus) [PMID 10564276]